MNXR176122: RXN-11661.c

Reaction: 8'-(3,4-dihydroxy-5-alkenyl)phenyl-3-[9'E,11'E,13'Z-pentadecatrienyl]catechol (MNXM15076) + H2O (WATER) = O2 (MNXM735438) + 2 3-[(8Z,11E,13Z)-pentadeca-8,11,13-trien-1-yl] )catechol (MNXM8881)
Not balanced or not checked.

The same reaction in each source database:
- ModelSEED rxn22032 (RXN-11661.c): O2 + 2 3-(8'Z,11' E,13' Z-pentadecatrienyl )catechol = H2O + 8'-(3,4-dihydroxy-5-alkenyl)phenyl-3-[9'E,11'E-pentadecatrienyl]catechol
